# serine-type D-Ala-D-Ala carboxypeptidase/endopeptidase (penicillin-binding protein 4)
KEGG ortholog K07259
Symbol: dacB
EC: 3.4.16.4, 3.4.21.-

[Pathways]
  Peptidoglycan biosynthesis (map00550)
  Metabolic pathways (map01100)

[Functional classification]
  KEGG Orthology (KO) > Brite Hierarchies > Protein families: metabolism > Peptidases and inhibitors
  KEGG Orthology (KO) > Brite Hierarchies > Protein families: metabolism > Peptidoglycan biosynthesis and degradation proteins
  Enzymes > 3. Hydrolases > 3.4  Acting on peptide bonds (peptidases) > 3.4.16  Serine-type carboxypeptidases > 3.4.16.4  serine-type D-Ala-D-Ala carboxypeptidase
  Peptidases and inhibitors > Serine peptidases > Family S13: D-Ala-D-Ala peptidase C family
  Peptidoglycan biosynthesis and degradation proteins > Peptidoglycan biosynthesis and degradation > DD-Carboxypeptidase/DD-Endopeptidase (Low molecular weight PBP)

[Genes in model organisms]
  Escherichia coli K-12 MG1655: dacB
  Bacillus subtilis subsp. subtilis 168: dacC
  Mycobacterium tuberculosis H37Rv: Rv3627c
  Pseudomonas aeruginosa PAO1: PA3047
  Synechocystis sp. PCC 6803: dacB

[Cross-references]
  COG: COG2027
  GO: 0008658 0009002

[References]
  Korat B et al. Penicillin-binding protein 4 of Escherichia coli: molecular cloning of the dacB gene, controlled overexpression, and alterations in murein composition. Mol Microbiol 5:675-84 (1991) PMID:2046551
  Mottl H et al. Penicillin-binding protein 4 of Escherichia coli shows a novel type of primary structure among penicillin-interacting proteins. FEMS Microbiol Lett 62:213-20 (1991) PMID:2040429
